Regulator: MAMSTR (MEF2 activating motif and SAP domain containing transcriptional regulator)
Species: Homo sapiens
Database: CollecTRI2
Regulator class: transcription cofactor
Content: signed links from curated resources and from text mining of abstracts (ExTRI2); counts in brackets are statements of an increase or a decrease

Activated targets (2):
- MEF2C (myocyte enhancer factor 2C): ExTRI2; PMID 33257653
- MEF2A (myocyte enhancer factor 2A): ExTRI2; PMID 16818234
